A compound

[Properties]
* Formula: C13H16O5
* Exact mass: 252.0998
* Mol weight: 252.2631

[Classification]
* Pesticides > Pesticides > Plant growth regulators > Others

This compound is Trinexapac-ethyl.
KEGG compound C18541

[Cross-references]
* CAS: 95266-40-3
* PubChem: 124489215
* ChEBI: 81817
